Pathway figure: ROS function as critical mediators in tumor development and progression
Paper: The interplay between driver mutation and oxidative stress in colorectal cancer: from pathogenesis to therapeutics. Qi Huang, et al. J Transl Med. 2025;23(NA). PMC12150591, F1
Candidate Homo sapiens genes, from OCR of the figure and alias matching: TIGAR, GABPA, NFE2L2, BACH1, BRIP1, ITK, SLC22A3

Caption: ROS function as critical mediators in tumor development and progression. Excessive ROS levels lead to oxidative damage of cellular components, including DNA, proteins, and lipids, resulting in genetic mutations and genomic instability that initiate tumorigenesis. Moreover, ROS influence tumor progression by promoting epithelial–mesenchymal transition (EMT), enhancing cancer cell migration and invasion, and stimulating angiogenesis through the activation of signaling pathways such as MAPK and PI3 K/Akt. This figure was created specifically for this article with BioRender
